Caption: (a) Proposed staphyloferrin A (36) biosynthetic pathway. Adapted from Cotton et al. (). (b) Proposed staphyloferrin B (37) biosynthetic pathway. Adapted from Cheung et al. ().
Paper: Small molecule natural products in human nasal/oral microbiota. Colin Charles Barber, et al. J Ind Microbiol Biotechnol. 2021 Apr;48(3-4):kuab010. PMC8210680, F5
Pathway figure: Small molecule natural products in human nasal/oral microbiota
